L-proline biosynthesis in Nocardia farcinica (strain IFM 10152)

Class: Amino-acid biosynthesis

Sub-pathway: L-glutamate 5-semialdehyde from L-glutamate
Step 1 of 2: Glutamate 5-kinase, gene proB (NFA_13560), UniProt Q5Z040, EC 2.7.2.11
  L-glutamate + ATP = L-glutamyl 5-phosphate + ADP [RHEA:14877]
  Location: Cytoplasm
  Function: Catalyzes the transfer of a phosphate group to glutamate to form L-glutamate 5-phosphate.
  Evidence for the pathway: by sequence model
Step 2 of 2: Gamma-glutamyl phosphate reductase, gene proA (NFA_13710), UniProt Q5Z025, EC 1.2.1.41
  L-glutamate 5-semialdehyde + phosphate + NADP(+) = L-glutamyl 5-phosphate + NADPH + H(+) [RHEA:19541]
  Location: Cytoplasm
  Function: Catalyzes the NADPH-dependent reduction of L-glutamate 5-phosphate into L-glutamate 5-semialdehyde and phosphate. The product spontaneously undergoes cyclization to form 1-pyrroline-5-carboxylate.
  Evidence for the pathway: by sequence model
